Glutamate metabolism in Lactiplantibacillus plantarum
Subsystem of Goffin2010_L_plantarum_Metabolism (BioModels MODEL1011090000), a genome-scale metabolic model of Lactiplantibacillus plantarum. It holds 1 reaction and 1 gene.

reaction | equation | compartment | EC | gene rule | PMID
GLUDC: glutamate decarboxylase | L Glutamate + H => 4 Aminobutanoate + CO2 | cytosol | 4.1.1.15 | lp_3420 | -